A human disease entry

[Genes]
  TWIST2 (twist family bHLH transcription factor 2)

The disease described above: Ablepharon-macrostomia syndrome
KEGG disease H01932
Category: Congenital malformation

Ablepharon-macrostomia syndrome (AMS) is a rare autosomal dominant condition characterized by absent eyelids, absent eyebrows and eyelashes, macrostomia, and external ear abnormalities. It has been reported that AMS is due to mutations in TWIST2.

[Classification]
  Human diseases in ICD-11 classification > 20 Developmental anomalies > Multiple developmental anomalies or syndromes > LD2F  Syndromes with multiple structural anomalies, without predominant body system involvement

[Cross-references]
  ICD-11: LD2F.1Y
  MeSH: C535557
  OMIM: 200110

[References]
  Brancati F et al. Ablepharon-macrostomia syndrome in a 46-year-old woman. Am J Med Genet A 127A:96-8 (2004) doi:10.1002/ajmg.a.20658
  Marchegiani S et al. Recurrent Mutations in the Basic Domain of TWIST2 Cause Ablepharon Macrostomia and Barber-Say Syndromes. Am J Hum Genet 97:99-110 (2015) doi:10.1016/j.ajhg.2015.05.017
